microRNA: mmu-miR-669o-5p
Species: Mus musculus
Database: miRTarBase
Content: experimentally tested microRNA to target interactions; genes are those of the organism named

Weak evidence from HITS-CLIP, PMID 21258322 (4):
Ghdc, Gnal, Klhl7, Rnf152

Weak evidence from HITS-CLIP, PMID 23597149 (1):
- Zscan29 (zinc finger SCAN domains 29)

Weak evidence from HITS-CLIP, PMID 25083871 (2):
- Galnt13 (polypeptide N-acetylgalactosaminyltransferase 13)
- Liph (lipase H)
